Organism: Homo sapiens
Source: HGNC, mainclass

Members (4):
1. BPGM, PGAM1, PGAM2, PGAM4

Category: Bisphosphoglycerate phosphatases